# Monardaein
KEGG compound C08723

## Properties
- Formula: C42H41O23
- Exact mass: 913.2039
- Mol weight: 913.76

## Classification
- Lipids > PK  Polyketides > PK12 Flavonoids > PK1201 Anthocyanidins
- Phytochemical compounds > Flavonoids > Flavonoids > Anthocyanidins and anthocyanins
- Glycosides > O-glycosides > Anthocyanin glycosides > Glycosylated pelargonidin

## Cross-references
- CAS: 73545-87-6
- PubChem: 10916
- LIPIDMAPS: LMPK12010052
- KNApSAcK: C00006777
- NIKKAJI: J244.846G
